20,21-Diprenylterpendole I
KEGG compound C20532

Properties
* Formula: C37H51NO5
* Exact mass: 589.3767
* Mol weight: 589.80

Reactions
* 20,21-Diprenylterpendole I + 3 Oxygen + 3 NADPH + 3 H+ <=> Lolitriol + 3 NADP+ + 4 H2O (R10367, EC 1.14.13.-)
* Terpendole I + 2 Dimethylallyl diphosphate <=> 20,21-Diprenylterpendole I + 2 Diphosphate (R10369)

Pathways
* Indole diterpene alkaloid biosynthesis (map00403)
* Biosynthesis of secondary metabolites (map01110)

Cross-references
* PubChem: 172232278
